IL36B: innate immunity interactions
Curated in InnateDB. Organism: Homo sapiens.

- IL36B physically associates with IL1RAP (physical association). fluorescence technology, T cell, T-lymphocyte cell line, PMID 14734551
- IL36B physically associates with IL1RL2 (physical association). fluorescence technology, T cell, T-lymphocyte cell line, PMID 14734551